MNXR149156: 2-methylquinoline-3,4-diol 2,4-dioxygenase (carbon monoxide-forming)

Reaction: N-acetylanthranilate (MNXM1939) + H(+) (MNXM1) + CO (MNXM726637) = 3-hydroxy-2-methyl-1H-quinolin-4-one (MNXM3169) + O2 (MNXM735438)
Mass and charge balanced.
Compounds:
- N-acetylanthranilate (MNXM1939; chebi:16803), C9H8NO3, charge -1, SMILES CC(=O)NC1=CC=CC=C1C(=O)[O-]
- H(+) (MNXM1; mnx:PROTON), H, charge 1, SMILES [H+]
- CO (MNXM726637; chebi:17245), CO, charge 0, SMILES [C-]#[O+]
- 3-hydroxy-2-methyl-1H-quinolin-4-one (MNXM3169; chebi:29216), C10H9NO2, charge 0, SMILES CC1=C(O)C(=O)C2=C(C=CC=C2)N1
- O2 (MNXM735438; chebi:15379), O2, charge 0, SMILES O=O
EC numbers: 1.13.11.48 (3-hydroxy-2-methylquinolin-4-one 2,4-dioxygenase)

The same reaction in each source database:
- KEGG R05155 (2-methylquinoline-3,4-diol 2,4-dioxygenase (carbon monoxide-forming)): 2-Methylquinoline-3,4-diol + Oxygen <=> N-Acetylanthranilate + CO
- KEGG R05720 (3-hydroxy-2-methyl-1H-quinolin-4-one 2,4-dioxygenase (CO-forming)): 3-Hydroxy-2-methyl-1H-quinolin-4-one + Oxygen <=> N-Acetylanthranilate + CO
- MetaCyc 1.13.11.48-RXN: dioxygen + 3-hydroxy-2-methyl-1H-quinolin-4-one => carbon monoxide + N-acetylanthranilate
- Rhea 21572: 3-hydroxy-2-methyl-1H-quinolin-4-one + O2 = N-acetylanthranilate + CO + H(+)
